6-O-mycolyl-beta-D-mannopyranosyl-1-phosphoheptaprenol (cpd26591) in ModelSEED biochemistry

formula C119H218O11P, charge -1, mass 1212.0; SMILES CCCCCCCCCCCCCCCCCCCCCCCCCCC(C(=O)OC[C@H]1O[C@H](OP(=O)([O-])OC/C=C(\C)CC/C=C(\C)CC/C=C(\C)CC/C=C(\C)CC/C=C(\C)CC/C=C(\C)CCC=C(C)C)[C@@H](O)[C@@H](O)[C@@H]1O)[C@H](O)CCCCCCCCCCCCCCCC1CC1CCCCCCCCCCC1CC1CCCCCCCCCCCCCCCCCC; InChIKey HBBSTOBYAYOIAG-WEXGCOGLSA-M

MetaCyc CPD1G-83

Formed in:
- C78-alpha-mycolate-pks13 + D-mannopyranosyl-1-phosphoheptaprenol <=> 6-O-mycolyl-beta-D-mannopyranosyl-1-phosphoheptaprenol + Polyketide-ACP-Proteins (rxn26608)
- C78-alpha-mycolate-pks13 + D-mannopyranosyl-1-phosphoheptaprenol <=> H+ + RH + 6-O-mycolyl-beta-D-mannopyranosyl-1-phosphoheptaprenol (rxn44923)
Consumed in:
- Trehalose 6-phosphate + 6-O-mycolyl-beta-D-mannopyranosyl-1-phosphoheptaprenol <=> D-mannopyranosyl-1-phosphoheptaprenol + 6-O-mycolyl-trehalose-6-phosphate (rxn26699)